Organism: Clostridium sp. OhILAs
Source: RegPrecise 3
Regulator type: RNA regulatory element
Size: 1 genes in 1 operons
Method: comparative genomics reconstruction; positions are relative to the first gene's start codon

Regulated operons:
- pilA. Element: TACAATAAATGGGCA... at -243 (score 40). Genes: pilA (Clos_1635): Type IV pilin PilA.

Regulon: GEMM_RNA_motif regulon
Biological process: Second messenger response
Effector: Cyclic diguanylate
Regulator family: RF01051
Regulog: GEMM_RNA_motif - Clostridiaceae
